Pathway figure: Status of disease prevalence, drugs and antibiotics usage in pond-based aquaculture at Narsingdi district, Bangladesh: A major public health concern and strategic appraisal for mitigation
Paper: Status of disease prevalence, drugs and antibiotics usage in pond-based aquaculture at Narsingdi district, Bangladesh: A major public health concern and strategic appraisal for mitigation. Md. Abu Kawsar, et al. Heliyon. 2022 Mar;8(3):e09060. PMC8913307, F12

Caption: The possible exposure pathway of antibiotics through a hypothetically illustrated aquaculture setup. Different sources like raw materials of the feed, some intentional approaches of the farmers, and various waste disposals input the antibiotics into the setup, which afterward affect the local environment and public health through contaminated water sources and sediments, including consumption and handling of the aquaculture end products and in consequences, antimicrobial resistance becomes developed into different ecological compartments (; ; ; ; ; ; ).
